CREB3L3 (cAMP responsive element binding protein 3 like 3)
Homo sapiens, PhosphoSitePlus regulatory sites

Protein type: Membrane protein, integral; Transcription factor
UniProt: Q68CJ9

Modified sites with a known effect (2):
- K294 acetylation: RKVLHLEkQNLSLLE | domain bZIP_1 | function: activity, induced; molecular association, regulation; protein processing | process: transcription, induced | protein binding: PPAR-alpha (induced) | note: hepatic glycogenolysis and gluconeogenesis; PCK1 and PYGL transcription. Maintains glucose homeostasis | PMID 26438600; 28461393
- S395 phosphorylation: ADTTREEsPGSPGAD | process: exocytosis, induced | PMID 36649378
